Pathway: AMP biosynthesis via salvage pathway
Organism: Francisella tularensis subsp. holarctica (strain LVS)

Class: Purine metabolism

Sub-pathway: AMP from ADP
Step 1 of 1: Adenylate kinase, gene adk (FTL_0795), UniProt Q2A425, EC 2.7.4.3
  AMP + ATP = 2 ADP [RHEA:12973]
  Location: Cytoplasm
  Function: Catalyzes the reversible transfer of the terminal phosphate group between ATP and AMP. Plays an important role in cellular energy homeostasis and in adenine nucleotide metabolism.
  Evidence for the pathway: by sequence model

Sub-pathway: AMP from adenine
Step 1 of 1: Adenine phosphoribosyltransferase, gene apt (FTL_1782), UniProt Q2A1J5, EC 2.4.2.7
  AMP + diphosphate = 5-phospho-alpha-D-ribose 1-diphosphate + adenine [RHEA:16609]
  Location: Cytoplasm
  Evidence for the pathway: by sequence model
